Organism: Homo sapiens
Source: HGNC, mainclass

Members (5):
IGBP1, LCMT1, PPME1, PTPA, TIPRL

Category: Protein phosphatase 2 modulatory subunits